Pathway figure: Phenylpyruvate pathway for 2-PE synthesis
Paper: De-novo synthesis of 2-phenylethanol by Enterobacter sp. CGMCC 5087. Haibo Zhang, et al. BMC Biotechnol. 2014;14:30-30. PMC4005845, F1

Caption: Phenylpyruvate pathway for 2-PE synthesis. 2-PE can be biosynthesized from phenylalanine through the Phenylethylamine pathway and the Ehrlich pathway. The shikimate pathway and the Ehrlich pathway form a phenylpyruvate pathway, which can de-novo synthesize 2-PE from glucose.
